Cebpg (MGI:MGI:104982)
Organism: Mus musculus
Type: Gene Ontology causal activity model

Annotated activities:
- Cebpg acts causally upstream of or within regulation of transcription by RNA polymerase II [sequence orthology: PMID 16255782]
- Cebpg acts causally upstream of or within mRNA metabolic process (occurs in small intestine) [mutant phenotype: PMID 9494081]
- Cebpg acts causally upstream of or within not regulation of DNA-templated transcription [direct assay: PMID 1371974]
- Cebpg has protein binding; input Cebpb [physical interaction: PMID 12177065]